HK2 (Homo sapiens): relations recorded in HumanCyc
Pathway Commons derived these pairs by rule from the database's reactions. Any PMIDs belong to those reactions, and may not test the pair.

HK2 catalyses a step that follows the step catalysed by AGL [PMID 1871135, 2177945, 2961257, 7150652, 8325892, 8786021 and 7 more]; GAA [PMID 2177945, 5466143, 21177945]; GANC [PMID 2177945, 7018580, 12370436, 21177945]; GBA1 [PMID 2177945, 15982918, 21177945]; GBA2 [PMID 1871135, 2177945, 7150652, 8325892, 8786021, 9493266 and 7 more]; GBA3 [PMID 1871135, 2177945, 7150652, 8325892, 8786021, 9493266 and 9 more]; GLA [PMID 2177945, 21177945]; GLB1 [PMID 2177945, 21177945]; GLB1L3 [PMID 2177945, 21177945]; LCT [PMID 2177945, 6786877, 12594539, 21177945]; SI [PMID 807575, 2177945, 21177945].
HK2 catalyses a step that precedes the step catalysed by G6PD [PMID 1871135, 2177945, 4382012, 5666113, 7150652, 8119488 and 11 more]; ISYNA1 [PMID 2177945, 12941308, 15024000, 21177945].
HK2 controls consumption of D-hexose [PMID 2177945].
HK2 controls production of D-hexopyranose 6-phosphate(2-) [PMID 2177945].